L-lysine biosynthesis via DAP pathway in Photobacterium profundum (strain SS9)

Class: Amino-acid biosynthesis

Sub-pathway: (S)-tetrahydrodipicolinate from L-aspartate
Step 3 of 4: 4-hydroxy-tetrahydrodipicolinate synthase, gene dapA (PBPRA2898), UniProt Q6LN85, EC 4.3.3.7
  L-aspartate 4-semialdehyde + pyruvate = (2S,4S)-4-hydroxy-2,3,4,5-tetrahydrodipicolinate + H2O + H(+) [RHEA:34171]
  Location: Cytoplasm
  Evidence for the pathway: by sequence model
Step 4 of 4: 4-hydroxy-tetrahydrodipicolinate reductase, gene dapB (PBPRA0595), UniProt Q6LUK7, EC 1.17.1.8
  (S)-2,3,4,5-tetrahydrodipicolinate + NAD(+) + H2O = (2S,4S)-4-hydroxy-2,3,4,5-tetrahydrodipicolinate + NADH + H(+) [RHEA:35323]
  (S)-2,3,4,5-tetrahydrodipicolinate + NADP(+) + H2O = (2S,4S)-4-hydroxy-2,3,4,5-tetrahydrodipicolinate + NADPH + H(+) [RHEA:35331]
  Location: Cytoplasm
  Evidence for the pathway: by sequence model

Sub-pathway: LL-2,6-diaminopimelate from (S)-tetrahydrodipicolinate (succinylase route)
Step 3 of 3: Succinyl-diaminopimelate desuccinylase, gene dapE (PBPRA0844), UniProt Q6LTW8, EC 3.5.1.18
  N-succinyl-(2S,6S)-2,6-diaminopimelate + H2O = (2S,6S)-2,6-diaminopimelate + succinate [RHEA:22608]
  Cofactors: Zn(2+), Co(2+)
  Function: Catalyzes the hydrolysis of N-succinyl-L,L-diaminopimelic acid (SDAP), forming succinate and LL-2,6-diaminopimelate (DAP), an intermediate involved in the bacterial biosynthesis of lysine and meso-diaminopimelic acid, an essential component of bacterial cell walls.
  Evidence for the pathway: by sequence model

Sub-pathway: DL-2,6-diaminopimelate from LL-2,6-diaminopimelate
Step 1 of 1: Diaminopimelate epimerase, gene dapF (PBPRA3522), UniProt Q6LLN5, EC 5.1.1.7
  (2S,6S)-2,6-diaminopimelate = meso-2,6-diaminopimelate [RHEA:15393]
  Location: Cytoplasm
  Function: Catalyzes the stereoinversion of LL-2,6-diaminopimelate (L,L-DAP) to meso-diaminopimelate (meso-DAP), a precursor of L-lysine and an essential component of the bacterial peptidoglycan.
  Evidence for the pathway: by sequence model
